Reaction: 1,2-Diacyl-sn-glycerol(20:5(5Z,8Z,11Z,14Z,17Z)/20:5(5Z,8Z,11Z,14Z,17Z)) + Phosphatidylcholine(22:6(4Z,7Z,10Z,13Z,16Z,19Z)/18:3(6Z,9Z,12Z)) = 1-22:6(4Z,7Z,10Z,13Z,16Z,19Z)-2-lysophosphatidylcholine + Triacylglycerol (20:5(5Z,8Z,11Z,14Z,17Z)/20:5(5Z,8Z,11Z,14Z,17Z)/18:3(6Z,9Z,12Z))
Not balanced or not checked.

The same reaction in each source database:
- BiGG: 1-22:6(4Z,7Z,10Z,13Z,16Z,19Z)-2-lysophosphatidylcholine + Triacylglycerol (20:5(5Z,8Z,11Z,14Z,17Z)/20:5(5Z,8Z,11Z,14Z,17Z)/18:3(6Z,9Z,12Z)) = 1,2-Diacyl-sn-glycerol(20:5(5Z,8Z,11Z,14Z,17Z)/20:5(5Z,8Z,11Z,14Z,17Z)) + Phosphatidylcholine(22:6(4Z,7Z,10Z,13Z,16Z,19Z)/18:3(6Z,9Z,12Z))

Names: Phospholipid: diacylglycerol acyltransferase (20:5(5Z,8Z,11Z,14Z,17Z)/20:5(5Z,8Z,11Z,14Z,17Z)/18:3(6Z,9Z,12Z))

Source identifiers: BiGG PLDAGAT_EPA_EPA_GLNA_PC_8_c
MetaNetX MNXR161139
